Organism: Homo sapiens

Regulation collected from pathway and interaction resources:
CREBBP (Histone lysine acetyltransferase CREBBP) activates [this gene product] [SIGNOR; PMID 10931853]
POU4F3 (POU domain, class 4, transcription factor 3) activates [this gene product] [SPIKE; PMID 17331196]
POU4F3 (POU domain, class 4, transcription factor 3) induces transcription of [this gene product] [SIGNOR; PMID 17331196]
RBPJ (Recombining binding protein suppressor of hairless) represses transcription of [this gene product] [TFactS; PMID 15979417]
SOX2 (Transcription factor SOX-2) induces transcription of [this gene product] [ExTRI, NTNU.Curated, TRRUST, DoRothEA confidence D; PMID 18407919]
Binding partners, no direction known: CITED2 [HPRD, SPIKE; PMID 10593900]; IFT172 [HPRD, Lit-BM-17, SPIKE; PMID 10788441]; LDB1 [HINT, HPRD, HuRI; PMID 33961781, 12642495]; RLIM [HPRD, SPIKE; PMID 10431247, 11882901]

Intercellular roles and location: intracellular
SIGNOR pathways: Thyroid Hormone Metabolism

Target: LHX3
Identifier: Q9UBR4
Protein name: LIM/homeobox protein Lhx3